MNXR194658: reaction in the MetaNetX namespace

Reaction: N-acetyl-beta-D-muramate 6-phosphate + N-acetyl-D-glucosamine = 6-phospho-N-acetyl-beta-D-muramate-(1->4)-N-acetyl-D-glucosamine + H2O
Mass and charge balanced.
Compounds:
- N-acetyl-beta-D-muramate 6-phosphate (MNXM1104008; chebi:58721), C11H17NO11P, charge -3, SMILES CC(=O)N[C@@H]1[C@@H](O[C@H](C)C(=O)[O-])[C@H](O)[C@@H](COP(=O)([O-])[O-])O[C@H]1O
- N-acetyl-D-glucosamine (MNXM1105935; chebi:506227), C8H15NO6, charge 0, SMILES CC(=O)N[C@H]1C(O)O[C@H](CO)[C@@H](O)[C@@H]1O
- 6-phospho-N-acetyl-beta-D-muramate-(1->4)-N-acetyl-D-glucosamine (MNXM1128739; chebi:167477), C19H30N2O16P, charge -3, SMILES CC(=O)N[C@H]1[C@H](O[C@H]2[C@H](O)[C@@H](NC(C)=O)C(O)O[C@@H]2CO)O[C@H](COP(=O)([O-])[O-])[C@@H](O)[C@@H]1O[C@H](C)C(=O)[O-]
- H2O (WATER; mnx:WATER), H2O, charge 0, SMILES [H]O[H]

The same reaction in each source database:
- Rhea 66780: 6-phospho-N-acetyl-beta-D-muramate-(1->4)-N-acetyl-D-glucosamine + H2O = N-acetyl-D-muramate 6-phosphate + N-acetyl-D-glucosamine
